# NR2C1 (nuclear receptor subfamily 2 group C member 1)

Organism: Homo sapiens
Source: HTRIdb
Content: experimentally verified transcription factor binding to human genes, grouped by technique and paper

Electrophoretic Mobility Shift Assay, PMID 7891708 (1):
- EPO (erythropoietin)
